Regulated entity: JUN
Type: protein
Organism: Homo sapiens
Identifier: P05412
Protein name: Transcription factor Jun

Curated causal relations that act on it:
- ERN1 (Serine/threonine-protein kinase/endoribonuclease IRE1) up-regulates JUN (indirect).
  Evidence (PMID 18065414; Homo sapiens, Neuro-2a cell): The induction of MTHFR was also observed after overexpression of inositol-requiring enzyme-1 (IRE1) and was inhibited by a dominant-negative mutant of IRE1. Because IRE1 triggers c-Jun signaling, we examined the possible involvement of c-Jun in up-regulation of MTHFR. Transfection of c-Jun and two activators of c-Jun (LiCl and sodium valproate) increased MTHFR expression
- PELI3 (E3 ubiquitin-protein ligase pellino homolog 3) up-regulates JUN (indirect).
  Evidence (PMID 12874243; Homo sapiens): Pellino3 leads to activation of c-jun and elk-1, but not nf-kappab
- PML-RARalpha (fusion protein) up-regulates the activity of JUN.
  Evidence (PMID 8415704; Homo sapiens, MCF-7 cell): PML-RAR alpha chimera cooperates with c-Jun and, strikingly, with c-Fos to stimulate the transcription of both synthetic and natural reporter genes containing an AP-1 site
- PPARG (Peroxisome proliferator-activated receptor gamma) up-regulates the activity of JUN (indirect).
  Evidence (PMID 17681149; Homo sapiens, macrophage): Transcriptional repression of inflammatory response genes occurs by negative interference of PPARg with the nuclear factor kB (NF-kB), signal transducer and activator of transcription (STAT), and activating protein 1 (AP-1) signaling pathways
- TLR4 (Toll-like receptor 4) up-regulates the activity of JUN (indirect).
  Evidence (PMID 19592489; Homo sapiens, macrophage): The transcription factor AP-1 consists of a variety of dimers composed of members of the Jun, Fos, and ATF families of proteins. The Jun proteins can both homo- and heterodimerize with Fos members to form transcriptionally active complexes. The stimulation of macrophage TLR4 receptor rapidly activates not only the NF-kappaB pathway but also MAPK pathways, including JNK, ERK, and p38. Many of the downstream targets of MAPK pathways are transcription factors that include c-Jun.
- CREB5 (Cyclic AMP-responsive element-binding protein 5) up-regulates the activity of JUN by binding.
  Evidence (PMID 8440710; in vitro; 2): CRE-BPa binds to CRE with higher affinity than to the 12-O-tetradecanoylphorbol-13-acetate response element as a homodimer or a CRE-BPa/c-Jun or CRE-BPa/CRE-BP1 heterodimer.
  Evidence (PMID 8378084; Chlorocebus aethiops, CV-1 cell): CRE-BPa specifically binds to CRE as a homodimer or heterodimer with c-Jun or CRE-BP1. In CAT cotransfection experiments using CV-1 cells, transient expression of each of four CRE-BPa proteins caused a 1.6- to 3.4-fold increase of CRE-dependent transcription
- DDX21 (Nucleolar RNA helicase 2) up-regulates the activity of JUN by binding.
  Evidence (PMID 11823437; Homo sapiens, HEK-293 cell, HT-1080 cell): C-Jun and RHII/Gu proteins interact in human cells at their endogenous level of expression. The helicase activity of RHII/Gu specifically facilitates c-Jun-mediated transcription.
- DVL1 (Segment polarity protein dishevelled homolog DVL-1) up-regulates JUN by binding.
  Evidence (PMID 18347071; Homo sapiens, HEK-293 cell): In this study, we discovered two novel interactions between dvl and c-jun and between dvl and beta-catenin in the nucleus that mediate the formation of a dvlc-junbeta-catenintcf functional complex.
- FOS (Protein c-Fos) up-regulates the activity of JUN by binding.
  Evidence (PMID 2516828; Mus musculus): The cFos proto-oncoprotein associates with cJun to form a heterodimer with increased DNA binding and transcriptional activities.
- MAPK9 (Mitogen-activated protein kinase 9) up-regulates JUN by binding.
  Evidence (PMID 9405416; Homo sapiens; Inactive c-Jun NH2-terminal kinase (JNK).): C-jun is targeted for ubiquitination by its association with inactive c-jun nh2-terminal kinase (jnk).Phosphorylation By activated jnk protects c-jun from ubiquitination.
- MUC12 (Mucin-12) up-regulates the activity of JUN by binding.
  Evidence (PMID 32596961; Homo sapiens, renal cell carcinoma cell): MUC12 promoted the recruitment of c-Jun on the promoter of TGF-β1, leading to its transcription.
- NfKb-p65/p50 (complex: NFKB1, RELA) up-regulates JUN by binding.
  Evidence (PMID 18174238; Homo sapiens): Chromatin immunoprecipitation (chip) analysis confirmed the serum-induced recruitment of jund to the promoter in vivo and showed that the presence of jund was dependent on the presence of p65 and p50, indicating a protein-protein-dependent mechanism of jund recruitment
- RELA (Transcription factor p65) up-regulates JUN by binding; acting in NfKb-p65/p50.
  Evidence (PMID 18174238; Homo sapiens): Chromatin immunoprecipitation (chip) analysis confirmed the serum-induced recruitment of jund to the promoter in vivo and showed that the presence of jund was dependent on the presence of p65 and p50, indicating a protein-protein-dependent mechanism of jund recruitment
- SMAD3/SMAD4 (complex: SMAD3, SMAD4) up-regulates the activity of JUN by binding.
  Evidence (PMID 9732876; Homo sapiens): Smad3 and smad4 also act together with c-jun and c-fos to activate transcription in response to tgf-beta, through a tgf-beta-inducible association of c-jun with smad3 and an interaction of smad3 and c-fos
- (-)-anisomycin (chemical) up-regulates JUN by chemical activation.
  Evidence (Other; Homo sapiens; CellSignaling)
- PP2B (protein family: PPP3CB, PPP3CC, PPP3CA) up-regulates JUN by dephosphorylation at Ser243 (PGETPPLsPIDMESQ).
  Evidence (PMID 17215518; Homo sapiens, neuron, A-431 cell): Importantly, pp2b not only dephosphorylates the c-jun at ser-243 but also interacts with c-jun in pma-treated cells. Pma stimulates the association of the pp2b/c-jun/sp1 complex with the promoter. These findings indicate the dephosphorylation of c-jun c terminus is required for the c-jun/sp1 interaction
- ABL1 (Tyrosine-protein kinase ABL1) up-regulates the activity of JUN by phosphorylation at Tyr170 (LHSEPPVyANLSNFN).
  Evidence (PMID 10637231; in vitro): Active nuclear Abl efficiently phosphorylate c-Jun. After phosphorylation of c-Jun by Abl on Tyr170, both proteins interacted via the SH2 domain of Abl.
- CDK3 (Cyclin-dependent kinase 3) up-regulates JUN by phosphorylation at Ser73 (VGLLKLAsPELERLI), Ser63 (KNSDLLTsPDVGLLK).
  Evidence (PMID 19118012; Homo sapiens): Egf-induced cdk3 activation caused c-jun phosphorylation at ser63 and ser73, resulting in increased ap-1 transactivation.
- CDK6 (Cyclin-dependent kinase 6) up-regulates the quantity of JUN by phosphorylation.
  Evidence (PMID 17454300; Homo sapiens): CDK6 additionally induced c-Jun phosphorylation, but did not activate JNK, as determined by examining JNK phosphorylation at various time-points. CDK6 upregulates c-Jun expression.
- ERK1/2 (protein family: MAPK3, MAPK1) up-regulates the activity of JUN by phosphorylation.
  Evidence (PMID 23616010; Homo sapiens, SW-620 cell): The results revealed that PAR2-AP and FVIIa could upregulate c-Jun expression and c-Jun phosphorylation in SW620 cells in a time-dependent manner. The effect of FVIIa was significantly blocked by anti-TF and anti-PAR2 antibodies. Protein kinase C_ (PKC_) inhibitor safingol and extracellular signal-regulated kinase 1 and 2 (ERK1/2) inhibitor U0126 abrogated the activation of c-Jun
  Evidence (PMID 12509763; Homo sapiens, lung cancer cell line): Substrates for ERK1/2 include nuclear proteins such as C-JUN, this leads to activation of the AP-1 transcription factor, which is made up of FOS-JUN heterodimers.
- Gbeta (protein family: GNB5, GNB3, GNB1, GNB2, GNB4) up-regulates JUN by phosphorylation.
  Evidence (PMID 12169099; Homo sapiens; inferred from 70% family members): Up-regulation of c-jun mrna in cardiac myocytes requires the extracellular signal-regulated kinase cascade, but c-jun n-terminal kinases are required for efficient up-regulation of c-jun protein.
- HRAS (GTPase HRas) up-regulates the activity of JUN by phosphorylation at Ser63 (KNSDLLTsPDVGLLK), Ser73 (VGLLKLAsPELERLI).
  Evidence (PMID 12169099; Mus musculus, NIH-3T3 cell): c-Jun was first shown to be phosphorylated in its transactivation domain (Ser-63 and Ser-73) by ERKs and p54-JNK. This is consistent with other studies which show that PD98059 inhibits up-regulation of c-Jun protein in Ras-transformed NIH-3T3 cells
  Evidence (PMID 1749429; Rattus norvegicus, fibroblast): Expression of oncogenic ha-ras augments transactivation by c-jun and stimulates its phosphorylation. Here we describe the mapping of the ha-ras-responsive phosphorylation sites to serines 63 and 73 of c-jun. Site-directed mutagenesis indicates that phosphorylation of these serines is essential for stimulation of c-jun activity and for cooperation with ha-ras in ocogenic transformation.
- IKBKE (Inhibitor of nuclear factor kappa-B kinase subunit epsilon) up-regulates the activity of JUN by phosphorylation.
  Evidence (PMID 22384232; Homo sapiens): Indeed, using an in vitro kinase assay, we demonstrated that both JNK and IKKepsilon phosphorylated c-Jun (XREF_FIG and XREF_SUPPLEMENTARY).
- JNK (protein family: MAPK8, MAPK9, MAPK10) up-regulates the activity of JUN by phosphorylation at Ser63 (KNSDLLTsPDVGLLK), Ser73 (VGLLKLAsPELERLI).
  Evidence (PMID 21561061; Homo sapiens, HuH-7 cell): 3b Induces Phosphorylation of c-Jun (Ser-63) throughActivation of the JNK Pathway.  An enhanced phosphorylation of JNK and MEK4 was observed in cells expressing 3b ascompared to control cells expressing GFP
  Evidence (PMID 9405416; Homo sapiens; Phosphorylation of c-Jun on Ser73 by JNK is sufficient to protect c-Jun from ubiquitination.): Phosphorylation by activated jnk protects c-jun from ubiquitination.
  Evidence (PMID 17158707; Homo sapiens): The JNK-mediated phosphorylation of both Ser63 and Ser73 within the transactivation domain of c-Jun (Table _(Table1)1) potentiates its transcriptional activity
  Evidence (PMID 12040039; Homo sapiens, neuron): Stress in primary cultured cns neurons induces phosphorylation of c-jun serines 63 and 73 and increased c-jun protein. Thus, neuronal stress selectively activates JNK2/3 in the presence of mechanisms maintaining constitutive JNK1 activity, and this JNK2/3 activity selectively targets c-Jun, which is isolated from constitutive JNK1 activity.
  Evidence (PMID 12040039; Homo sapiens, neuron): Stress in primary cultured cns neurons induces phosphorylation of c-jun serines 63 and 73 and increased c-jun protein. Jnk2/3 activity selectively targets c-jun.
- MAP2K4 (Dual specificity mitogen-activated protein kinase kinase 4) up-regulates the activity of JUN by phosphorylation.
  Evidence (PMID 10527909; Homo sapiens): SEK1 phosphorylates and activates both p38 and c-Jun NH(2)-terminal kinase (JNK), whereas MKK3 and MKK6 selectively phosphorylate and activate p38.
- MAPK1 (Mitogen-activated protein kinase 1) up-regulates the activity of JUN by phosphorylation.
  Evidence (PMID 23616010; Homo sapiens): Erk also undergoes rapid translocation into the nucleus, where it phosphorylates and activates a variety of transcription factor targets, including sp1, e2f, elk-1, and ap1.
- MAPK10 (Mitogen-activated protein kinase 10) up-regulates JUN by phosphorylation at Ser63 (KNSDLLTsPDVGLLK), Ser73 (VGLLKLAsPELERLI).
  Evidence (PMID 20395206; Homo sapiens): With epidermal growth factor treatment, overexpression of erk8 in jb6 cl41 cells caused an increased phosphorylation of c-jun at ser(63) and ser(73), resulting in increased activator protein-1 transactivation.
- MAPK15 (Mitogen-activated protein kinase 15) up-regulates JUN by phosphorylation at Ser63 (KNSDLLTsPDVGLLK), Ser73 (VGLLKLAsPELERLI).
  Evidence (PMID 12169099; Homo sapiens): Up-regulation of c-jun mrna in cardiac myocytes requires the extracellular signal-regulated kinase cascade, but c-jun n-terminal kinases are required for efficient up-regulation of c-jun protein. these data suggest that erks, rather than jnks, are required for c- jun up-regulation.
- MAPK3 (Mitogen-activated protein kinase 3) up-regulates JUN by phosphorylation at Ser73 (VGLLKLAsPELERLI), Ser63 (KNSDLLTsPDVGLLK).
  Evidence (PMID 12169099; Homo sapiens): Up-regulation of c-jun mrna in cardiac myocytes requires the extracellular signal-regulated kinase cascade, but c-jun n-terminal kinases are required for efficient up-regulation of c-jun protein.
- MAPK8 (Mitogen-activated protein kinase 8) up-regulates the activity of JUN by phosphorylation at Ser73 (VGLLKLAsPELERLI), Ser63 (KNSDLLTsPDVGLLK).
  Evidence (PMID 8137421; Chlorocebus aethiops, COS-7 cell): JNK1 binds to the c-Jun transactivation domain and phosphorylates it on Ser-63 and Ser-73. The effect on AP-1 transcriptional activity results, in part, from enhanced phosphorylation of the c-Jun NH2-terminal activation domain.
  Evidence (PMID 8137421; Chlorocebus aethiops, COS cell): The jnk-mediated phosphorylation of both ser63 and ser73 within the transactivation domain of c-jun potentiates its transcriptional activity.
- MAPK9 (Mitogen-activated protein kinase 9) up-regulates JUN by phosphorylation at Ser63 (KNSDLLTsPDVGLLK), Ser73 (VGLLKLAsPELERLI).
  Evidence (PMID 19118012; Homo sapiens): Phosphorylation by activated jnk protects c-jun from ubiquitination;phosphorylation of c-jun on ser73 by jnk is sufficient to protect c-jun from ubiquitination c-jun is targeted for ubiquitination by its association with inactive c-jun nh2-terminal kinase (jnk). Phosphorylation by activated jnk protects c-jun from ubiquitination, thus by prolonging its half-life targets of the jnk signal transduction pathway include the transcription factors atf2 and c-jun apoptosis, altered;apoptosis, induced;transcription, altered;cell growth, altered;jnk1(disrupts);pin1(induces);dna(disrupts) transcription, altered;cell growth, altered;jnk1(disrupts);pin1(induces);dna(disrupts)
  Evidence (PMID 12040039; Homo sapiens, neuron): Stress in primary cultured cns neurons induces phosphorylation of c-jun serines 63 and 73 and increased c-jun protein. Jnk2/3 activity selectively targets c-jun.
- MAPKAPK5 (MAP kinase-activated protein kinase 5) up-regulates the activity of JUN by phosphorylation at Ser63 (KNSDLLTsPDVGLLK).
  Evidence (PMID 32690100; Homo sapiens): Consequently, our study clearly determined that p38 MAP kinase-activated MK5 could trigger the activity of c-Jun through phosphorylation of c-Jun, which then bound to the SNAI1 promoter to promote SNAI1-mediated EMT.It has been reported that altering extracellular responses and intracellular signal transduction, such as enhancing the activity of p38MAPK [48], JNK [49] and eIF4 [39] signaling pathways, leads to carcinogenesis and aggravates metastasis. Western blot analysis showed that MK5 could promote the phosphorylation of c-Jun S63 site and the expression of SNAI1 (Fig. 5a).
- PAK2 (Serine/threonine-protein kinase PAK 2) up-regulates JUN by phosphorylation at Thr89 (QSSNGHItTTPTPTQ), Thr93 (GHITTTPtPTQFLCP), Thr8 (MTAKMETtFYDDALN), Thr286 (RLEEKVKtLKAQNSE), Thr2 (tAKMETTF).
  Evidence (PMID 21177766; Homo sapiens, melanoma cell): P21-activated protein kinase (pak2)-mediated c-jun phosphorylation at 5 threonine sites promotes cell transformationour data showed that pak2 binds and phosphorylates c-jun at five threonine sites (thr2, thr8, thr89, thr93 and thr286)
- PBK (Lymphokine-activated killer T-cell-originated protein kinase) up-regulates the activity of JUN by phosphorylation at Ser63 (KNSDLLTsPDVGLLK), Ser73 (VGLLKLAsPELERLI).
  Evidence (PMID 26745678; Homo sapiens): TOPK promotes lung cancer resistance to EGFR tyrosine kinase inhibitors by phosphorylating and activating c-Jun. These data confirm the phosphorylation of c-Jun by TOPK at serine 63 and 73 during the development of resistance to EGFR-targeted TKIs.
- PLK3 (Serine/threonine-protein kinase PLK3) up-regulates JUN by phosphorylation at Ser73 (VGLLKLAsPELERLI), Ser63 (KNSDLLTsPDVGLLK).
  Evidence (PMID 17804415; Homo sapiens): Stress-induced c-jun activation mediated by polo-like kinase 3 in corneal epithelial cells. Hypoxia/reoxygenation activated plk3 in hce cells to directly phosphorylate c-jun proteins at phosphorylation sites ser-63 and ser-73, and to increase dna binding activity of c-jun.
  Evidence (PMID 18650425; Homo sapiens): Stress-induced c-jun activation mediated by polo-like kinase 3 in corneal epithelial cells. Hypoxia/reoxygenation activated plk3 in hce cells to directly phosphorylate c-jun proteins at phosphorylation sites ser-63 and ser-73, and to increase dna binding activity of c-jun.
- VRK1 (Serine/threonine-protein kinase VRK1) up-regulates JUN by phosphorylation at Ser73 (VGLLKLAsPELERLI), Ser63 (KNSDLLTsPDVGLLK).
  Evidence (PMID 15378002; Homo sapiens): Vrk1 phosphorylates c-jun in ser63 and ser73 in vitro...VRK1 Activates c-jun dependent transcription
- miR-155 (microRNA) increases the expression of JUN by post transcriptional regulation.
  Evidence (PMID 24708856; Homo sapiens): We found overexpression of miR-155 led to increase in cJUN, FOS and TRIB2, and decrease in MEIS1, GFI1, cMYC and JARID2.
- HLX (H2.0-like homeobox protein) increases the expression of JUN by transcriptional regulation.
  Evidence (PMID 20008130; Homo sapiens): In this study, we have identified cell cycle regulatory genes as downstream targets of the homeobox gene HLX in cultured trophoblast cells, namely RB1, MYC, EGR1, CDKN1C, ELK1, CCNB1, and JUN. RB1 and MYC mRNA expression was increased with HLX inactivation, whereas EGR1, CDKN1C, ELK1, CCNB1, and JUN mRNA expression was decreased compared with mock-transfected control cells.
- MEF2C (Myocyte-specific enhancer factor 2C) increases the expression of JUN by transcriptional regulation (indirect).
  Evidence (PMID 9069290; Homo sapiens): One consequence of mef2c activation is increased c-jun gene transcription. Our results show that p38 may influence host defence and inflammation by maintaining the balance of c-jun protein consumed during infection
- SPI1 (Transcription factor PU.1) increases the expression of JUN by transcriptional regulation (indirect).
  Evidence (PMID 17041602; Mus musculus): Knockdown of the transcription factor PU.1 (encoded by Sfpi1) leads to acute myeloid leukemia (AML) in mice. We examined the transcriptome of preleukemic hematopoietic stem cells (HSCs) in which PU.1 was knocked down (referred to as 'PU.1-knockdown HSCs') to identify transcriptional changes preceding malignant transformation. Transcription factors c-Jun and JunB were among the top-downregulated targets.
- Host translation inhibitor nsp1 (Replicase polyprotein 1ab, Severe acute respiratory syndrome-related coronavirus) down-regulates the activity of JUN (indirect).
  Evidence (PMID 17715225; Homo sapiens, HEK-293 cell): SARS-CoV nsp1 inhibits c-Jun expression and phosphorylation.
- SMAD3/SMAD4 (complex: SMAD3, SMAD4) down-regulates the activity of JUN (indirect).
  Evidence (PMID 10973958; Homo sapiens, macrophage): NF-kB-, AP-1-, and Smad3-driven promoters all require p300/CREB-binding protein for their transactivation. Previous studies have suggested that NF-kB- and AP-1-driven promoters can be inhibited by competitive recruitment of coactivators such as p300/CPB to other unrelated promoters. We hypothesized that NF-kB and AP-1 compete with Smad3 for limiting quantities of p300. This hypothesis predicts that added p300 should alleviate TGF-b1/Smad3-mediated inhibition of inflammatory genes. Conversely, increasing doses of TGF-b1/Smad3 would compete away even overexpressed p300 from NF-kB/AP- 1-driven promoters.
- AML1-ETO (fusion protein) down-regulates the activity of JUN by binding.
  Evidence (PMID 12393465; Homo sapiens, Kasumi-1 cell; RUNX1-RUNX1T1 fusion protein (AML-ETO)): Here we show that AML1-ETO blocks the transcriptional activity of PU.1 by displacing its coactivator c-Jun.
- FBXW7 (F-box/WD repeat-containing protein 7) destabilizes JUN by binding.
  Evidence (PMID 14739463; Homo sapiens, HEK-293 cell): We report that in neurons the stability of c-Jun is regulated by the E3 ligase SCF(Fbw7), which ubiquitinates phosphorylated c-Jun and facilitates c-Jun degradation.
- JDP2 (Jun dimerization protein 2) down-regulates the activity of JUN by binding.
  Evidence (PMID 18671972; Homo sapiens): JDP2 dimerizes with other AP-1 proteins such as activating transcription factor-2 (ATF2) and Jun to repress transcription from promoters that contain a cyclic AMP-responsive element (CRE).
- RPL10 (Large ribosomal subunit protein uL16) down-regulates JUN by binding.
  Evidence (PMID 12138090; Homo sapiens): The qm gene encodes a 24.5 kda ribosomal protein l10 known to be highly homologous to a jun-binding protein (jif-1), which inhibits the formation of jun-jun dimers.
- DUSP1 (Dual specificity protein phosphatase 1) down-regulates the activity of JUN by dephosphorylation.
  Evidence (PMID 26734995; Homo sapiens): However, adenovirus mediated overexpression of MKP-1 only slightly decreased JNK and c-Jun phosphorylation compared with the severe inactivation of JNK activities induced by MKK7 knockdown. The results suggested that HDACI-induced MKP-1 contributes to inactivation of JNK instead of ERK, consistent with the previous reports in other cell types
- CSNK2A1 (Casein kinase II subunit alpha) down-regulates JUN by phosphorylation at Thr231 (ALKEEPQtVPEMPGE), Ser249 (LSPIDMEsQERIKAE).
  Evidence (PMID 1516134; Homo sapiens): Casein kinase ii is a negative regulator of c-jun dna binding and ap-1 activitywe show that two of these sites, thr-231 and ser-249, are phosphorylated by casein kinase ii (ckii).
- DYRK2 (Dual specificity tyrosine-phosphorylation-regulated kinase 2) down-regulates JUN by phosphorylation at Ser243 (PGETPPLsPIDMESQ).
  Evidence (PMID 22307329; Homo sapiens, breast cancer cell): Degradation of c-jun/c-myc is a critical process for the g(1)/s transition, which is initiated upon phosphorylation by glycogen synthase kinase 3 ? (gsk3?). However, a specific kinase or kinases responsible for priming phosphorylation events that precede this gsk3? Modification has not been definitively identified. Here, we found that the dual-specificity tyrosine phosphorylation-regulated kinase dyrk2 functions as a priming kinase of c-jun and c-myc.The finding that kinase-active dyrk2 phosphorylated gst_c-jun210_310-wt by detection with an anti_phospho_c-jun(ser243) antibody demonstrated that dyrk2 is a ser243 kinase in vitro
- GSK3A (Glycogen synthase kinase-3 alpha) down-regulates JUN by phosphorylation at Ser243 (PGETPPLsPIDMESQ), Thr239 (VPEMPGEtPPLSPID), Ser249 (LSPIDMEsQERIKAE).
  Evidence (PMID 1846781; Homo sapiens): Phosphorylation of recombinant human c-jun proteins in vitro by gsk-3 decreases their dna-binding activity.
  Evidence (PMID 16023596; Homo sapiens): Similar to c-myc, we report here that phosphorylation of c-jun by gsk3 creates a high-affinity binding site for the e3 ligase fbw7, which targets c-jun for polyubiquitination and proteasomal degradation.
- GSK3B (Glycogen synthase kinase-3 beta) down-regulates the activity of JUN by phosphorylation at Ser249 (LSPIDMEsQERIKAE), Thr239 (VPEMPGEtPPLSPID), Ser243 (PGETPPLsPIDMESQ).
  Evidence (PMID 1846781; in vitro): Phosphorylation of recombinant human c-jun proteins in vitro by gsk-3 decreases their dna-binding activity.
  Evidence (PMID 16023596; Homo sapiens, HEK-293 cell): The c-jun and c-myc oncogenic transcription factors are highly unstable proteins due to polyubiquitination. Similar to c-myc, we report here that phosphorylation of c-jun by gsk3 creates a high-affinity binding site for the e3 ligase fbw7, which targets c-jun for polyubiquitination and proteasomal degradation similar to c-myc, we report here that phosphorylation of c-jun by gsk3 creates a high-affinity binding site for the e3 ligase fbw7, which targets c-jun for polyubiquitination and proteasomal degradation.Phosphorylation of Thr-239 and Ser-243 is required for Fbw7-mediated c-Jun disappearance
- Cullin 1-RBX1-Skp1 (complex: RBX1, SKP1, CUL1) destabilizes JUN by polyubiquitination.
  Evidence (PMID 14739463; Homo sapiens, HEK-293 cell): We report that in neurons the stability of c-Jun is regulated by the E3 ligase SCF(Fbw7), which ubiquitinates phosphorylated c-Jun and facilitates c-Jun degradation.
- DCX DET1-COP1 (complex: RBX1, CUL4A, DDB1, DET1, COP1) destabilizes JUN by polyubiquitination.
  Evidence (PMID 14739464; Homo sapiens, HEK-293 cell): We report that human DET1 (hDET1) promotes ubiquitination and degradation of the proto-oncogenic transcription factor c-Jun by assembling a multisubunit ubiquitin ligase containing DNA Damage Binding Protein-1 (DDB1), cullin 4A (CUL4A), Regulator of Cullins-1 (ROC1), and constitutively photomorphogenic-1. Ablation of any subunit by RNA interference stabilized c-Jun and increased c-Jun-activated transcription.
- SAE1/SAE2 complex (complex: SAE1, UBA2) down-regulates the activity of JUN by sumoylation at Lys254 (MESQERIkAERKRMR), Lys226 (HPRLQALkEEPQTVP); target in AP1.
  Evidence (PMID 16055711; Homo sapiens, HeLa cell): We report here that lysine 265 of c-Fos is conjugated by the peptidic posttranslational modifiers SUMO-1, SUMO-2, and SUMO-3 and that c-Jun can be sumoylated on lysine 257 as well as on the previously described lysine 229. Sumoylation of c-Fos preferentially occurs in the context of c-Jun/c-Fos heterodimers. Inhibition of c-Fos and c-Jun sumoylation stimulates AP-1-dependent transcription activity.
- UBE2I (SUMO-conjugating enzyme UBC9) down-regulates the activity of JUN by sumoylation at Lys226 (HPRLQALkEEPQTVP), Lys254 (MESQERIkAERKRMR); target in AP1.
  Evidence (PMID 16055711; Homo sapiens): We report here that lysine 265 of c-Fos is conjugated by the peptidic posttranslational modifiers SUMO-1, SUMO-2, and SUMO-3 and that c-Jun can be sumoylated on lysine 257 as well as on the previously described lysine 229. Sumoylation of c-Fos preferentially occurs in the context of c-Jun/c-Fos heterodimers. Inhibition of c-Fos and c-Jun sumoylation stimulates AP-1-dependent transcription activity.
- ARNT (Aryl hydrocarbon receptor nuclear translocator) represses the expression of JUN by transcriptional regulation (indirect).
  Evidence (PMID 21544813; Homo sapiens, Hep-G2 cell): Screening by quantitative reverse-transcription PCR and PCR arrays revealed that cyclin E1, CDK2, Fos and Jun were negatively regulated by ARNT, whereas CDKN1C, CNKN2A, CDKN2B, MAPK11 and MAPK14 were positively regulated in HCC
- NANOGP8 (Homeobox protein NANOGP8) represses the expression of JUN by transcriptional regulation (indirect).
  Evidence (PMID 23839044; Bluetongue virus (serotype 10 / American isolate), keratinocyte): Constitutive NanogP8 overexpression in adult L1 mice reduced CD34+α6+ and Lrig-1+ bulge stem cells, impaired keratinocyte migration, and repressed the expression of many stem cell-associated genes, including Bmp5, Fgfr2, Jmjd1a, and Jun.
- NR3C1 (Glucocorticoid receptor) represses the expression of JUN by transcriptional regulation.
  Evidence (PMID 8639160; Homo sapiens): We have described how the receptor uses several means to achieve repression of the genes regulated by AP-1 and NF-KB proteins
- RNF7 (RING-box protein 2) down-regulates the activity of JUN by ubiquitination.
  Evidence (PMID 23136067; Homo sapiens): SAG (Sensitive to Apoptosis Gene), also known as RBX2 (RING box protein 2), ROC2 (Regulator of Cullins 2), or RNF7 (RING Finger Protein 7), was originally cloned in our laboratory as a redox inducible antioxidant protein and later characterized as the second member of the RBX/ROC RING component of the SCF (SKP1-CUL-F-box Proteins) E3 ubiquitin ligase. by forming a complex with other components of the SCF E3 ligase, SAG promotes ubiquitination and degradation of a number of protein substrates, including c-JUN, DEPTOR, HIF-1α, IκBα, NF1, NOXA, p27, and procaspase-3, thus regulating various signaling pathways and biological processes.
- ABL1 (Tyrosine-protein kinase ABL1) acts, with unknown effect, on JUN by phosphorylation at Tyr170 (LHSEPPVyANLSNFN).
  Evidence (PMID 10637231; Homo sapiens): After phosphorylation of c-Jun by Abl on Tyr170, both proteins interacted via the SH2 domain of Abl
- PRKDC (DNA-dependent protein kinase catalytic subunit) acts, with unknown effect, on JUN by phosphorylation at Ser249 (LSPIDMEsQERIKAE).
  Evidence (PMID 8464713; in vitro): Here, we show that the DNA-PK modifies c-Jun in vitro and that serine residue 249 (Ser-249) is required for phosphorylation to occur. This residue corresponds to one of three sites of c-Jun that are phosphorylated in vivo and which negatively regulate c-Jun DNA binding in vitro. However, we find that phosphorylation of c-Jun by the DNA-PK does not interfere with DNA binding, indicating that phosphorylation at other sites is required for this effect.